Organism: Homo sapiens
Source: CollecTRI2
Regulator class: DNA-binding transcription factor
Content: signed links from curated resources and from text mining of abstracts (ExTRI2); counts in brackets are statements of an increase or a decrease

Activated targets (6):
- TBL2 (transducin beta like 2): ExTRI2; PMID 37254524
- HES5 (hes family bHLH transcription factor 5): ExTRI2 (2 up, 0 down); PMID 20547764
- BRCA1 (BRCA1 DNA repair associated): ExTRI2, TRRUST (3 up, 0 down); PMID 23764426, 29867779, 30937657, 28968398
- OTX2 (orthodenticle homeobox 2): ExTRI2; PMID 33046507
- LMX1A (LIM homeobox transcription factor 1 alpha): ExTRI2; PMID 33046507
- PPARG (peroxisome proliferator activated receptor gamma): ExTRI2, GEREDB (7 up, 1 down); PMID 20200519, 24976683, 29067487, 35313831, 21436255, 21704731, 27864366, 23359679

Repressed targets (10):
- APOD (apolipoprotein D): ExTRI2; PMID 37286538
- CCL2 (C-C motif chemokine ligand 2): ExTRI2; PMID 25219468
- EBF1 (EBF transcription factor 1): ExTRI2 (0 up, 4 down); PMID 16943432, 12393497, 9151733, 26788497, 23762491
- EBF2 (EBF transcription factor 2): ExTRI2; PMID 27238639
- PBK (PDZ binding kinase): ExTRI2 (1 up, 1 down); PMID 30937657
- PRDM16 (PR/SET domain 16): ExTRI2; PMID 27238639
- STAT3 (signal transducer and activator of transcription 3): ExTRI2; PMID 37286538
- TGFB1 (transforming growth factor beta 1): ExTRI2; PMID 33646306
- TULP3 (TUB like protein 3): ExTRI2 (1 up, 1 down); PMID 27727273
- VRK1 (VRK serine/threonine kinase 1): ExTRI2 (1 up, 1 down); PMID 30937657

Targets with no sign in the literature, given a positive sign by the database's default rules (1):
- GMNC (geminin coiled-coil domain containing): ExTRI2; PMID 33046507

Regulator: ZNF423 (zinc finger protein 423)
